Curated chemical-gene interactions, Comparative Toxicogenomics Database
Organism: Rattus norvegicus

Effects on cell and tissue processes:
- the compound results in decreased antral ovarian follicle growth, in Ovarian Follicle (PMID 14555195)
- the compound results in increased ovarian follicle atresia, in Ovarian Follicle (PMID 14555195)
- the compound results in decreased preantral ovarian follicle growth, in Ovarian Follicle (PMID 14555195)
- Thyroxine inhibits the reaction [the compound results in decreased preantral ovarian follicle growth], in Ovarian Follicle (PMID 14555195)

Compound: Aroclor 1016 (MeSH C027386)
